Organism: Petrotoga mobilis (strain DSM 10674 / SJ95)

Member: Elongation factor P, gene efp (Pmob_0011), UniProt A9BEN2
  Location: Cytoplasm
  Function: Involved in peptide bond synthesis. Stimulates efficient translation and peptide-bond synthesis on native or reconstituted 70S ribosomes in vitro. Probably functions indirectly by altering the affinity of the ribosome for aminoacyl-tRNA, thus increasing their reactivity as acceptors for peptidyl transferase.
  Evidence for the pathway: by sequence model

Pathway: polypeptide chain elongation (protein biosynthesis) in Petrotoga mobilis (strain DSM 10674 / SJ95).
